# cathepsin K
KEGG ortholog K01371
Symbol: CTSK
EC: 3.4.22.38

Pathways
  Lysosome (map04142)
  Phagosome (map04145)
  Apoptosis (map04210)
  Osteoclast differentiation (map04380)
  Toll-like receptor signaling pathway (map04620)
  Rheumatoid arthritis (map05323)

Diseases
  Pycnodysostosis (H00273)
  Lysosomal cysteine protease deficiencies (H00425)

Functional classification
  KEGG Orthology (KO) > Brite Hierarchies > Protein families: metabolism > Peptidases and inhibitors
  KEGG Orthology (KO) > Brite Hierarchies > Protein families: genetic information processing > Chaperones and folding catalysts
  Enzymes > 3. Hydrolases > 3.4  Acting on peptide bonds (peptidases) > 3.4.22  Cysteine endopeptidases > 3.4.22.38  cathepsin K
  Peptidases and inhibitors > Cysteine peptidases > Family C1: papain family
  Chaperones and folding catalysts > Intramolecular chaperones > Papain family

Genes in model organisms
  Homo sapiens (human): CTSK
  Mus musculus (house mouse): Ctsk
  Drosophila melanogaster (fruit fly): CtsK2
  Rattus norvegicus (rat): Ctsk
  Danio rerio (zebrafish): ctsk

References
  Asagiri M et al. Cathepsin K-dependent toll-like receptor 9 signaling revealed in experimental arthritis. Science 319:624-7 (2008) doi:10.1126/science.1150110
  Gelb BD et al. Pycnodysostosis, a lysosomal disease caused by cathepsin K deficiency. Science 273:1236-8 (1996) PMID:8703060
  Tepel C et al. Cathepsin K in thyroid epithelial cells: sequence, localization and possible function in extracellular proteolysis of thyroglobulin. J Cell Sci 113 Pt 24:4487-98 (2000)
